ML 7
Rattus norvegicus, Comparative Toxicogenomics Database, MeSH C070571

ML 7 results in decreased activity of protein:
- Mylk (PMID 17541957)
- Rac1 (PMID 12745062)
- Slc2a2 (PMID 17272349)

ML 7 results in decreased expression of protein:
- Prkcb, Slc2a2 (PMID 17272349)

ML 7 results in decreased expression of:
- Acta2 (PMID 11868461)

ML 7 affects the activity of protein:
- F2 (PMID 14557824)

ML 7 results in decreased phosphorylation of protein:
- Myl9 (PMID 12745062)

ML 7 results in increased activity of protein:
- Rac1 (PMID 12105187)

ML 7 results in increased secretion of protein:
- Ren (PMID 9618396)

Interactions in context:
- ML 7 inhibits the reaction [EGF protein results in increased expression of CCNA2 protein] (PMID 16799973)
- ML 7 inhibits the reaction [EGF protein results in increased expression of CCND1 mRNA] (PMID 16799973)
- ML 7 inhibits the reaction [EGF protein results in increased expression of CCND1 protein] (PMID 16799973)
- ML 7 inhibits the reaction [EGF protein results in increased expression of CCNE1 protein] (PMID 16799973)
- ML 7 inhibits the reaction [EGF protein results in increased expression of CDK1 protein] (PMID 16799973)
- ML 7 inhibits the reaction [EGF protein affects the localization of MYL9 protein modified form] (PMID 16799973)
- ML 7 inhibits the reaction [EGF protein results in increased expression of FOS protein] (PMID 16799973)
- ML 7 inhibits the reaction [EGF protein results in increased expression of JUN protein] (PMID 16799973)
- ML 7 inhibits the reaction [EGF protein results in increased phosphorylation of and results in increased activity of RPS6KB1 protein] (PMID 16799973)
- ML 7 inhibits the reaction [Ionomycin results in increased secretion of HEXB protein] (PMID 14499669)
- ML 7 inhibits the reaction [Lipopolysaccharides results in increased activity of MPO protein] (PMID 15863634)
- ML 7 inhibits the reaction [Deamino Arginine Vasopressin results in increased phosphorylation of MYL9 protein] (PMID 15347643)
- ML 7 inhibits the reaction [Lipopolysaccharides results in increased phosphorylation of MYL9 protein] (PMID 15863634)
- [ML 7 results in decreased activity of MYLK protein] which results in decreased phosphorylation of MYL9 protein (PMID 18835913)
- [[ML 7 results in decreased activity of MYLK protein] which results in decreased phosphorylation of MYL9 protein] which results in increased secretion of REN protein (PMID 9618396)
- calyculin A inhibits the reaction [ML 7 results in increased secretion of REN protein] (PMID 9618396)
- ML 7 inhibits the reaction [Calcium results in decreased secretion of REN protein] (PMID 9618396)
- ML 7 inhibits the reaction [SLC2A2 protein results in increased uptake of Glucose] (PMID 17272349)
